A drug

## Properties
  Component: Bupleurum root, Pinellia tuber, Ginger, Immature orange, Scutellaria root, Peony root, Jujube

## Efficacy
  Analgesic, Antiasthmatic, Antihypertensive, Anti-inflammatory, Sedative-hypnotic

Name of this drug: Daisaikotokyodaio
KEGG drug D07005

## Classification
  Therapeutic category of drugs in Japan > 5  Crude drugs and Chinese medicine formulations > 52  Traditional Chinese medicines > 520  Traditional Chinese medicines > 5200  Traditional Chinese medicines
  Risk category of Japanese OTC drugs > Second-class OTC drugs > TCM formulas > Daisaikotokyodaio
  Traditional Chinese Medicine in Japan > Formulas > Formulas for clearing heat > Formulas for clearing heat

## Comment
  Therapeutic category: 5200
  Product: D07005<JP>

## Cross-references
  PubChem: 51091347
